APLF (aprataxin and PNKP like factor)
Signalling relations curated in SPIKE. Organism: Homo sapiens.

- Downstream: APLF activates (+) the regulation of SSB by AP by mrna stability, acting on AP [Kanno 2007, PMID 17396150]
- Downstream: APLF activates (+) PARP1 by physical interaction [Kanno 2007, PMID 17396150]
- Downstream: APLF activates (+) the regulation of End of the repair process by SSB by mrna stability, acting on SSB [Kanno 2007, PMID 17396150]
- Interacts with: XRCC1 (IP) [PMID 17353262]; XRCC4 [PMID 17396150]; XRCC5 [PMID 17396150]; LIG4 [PMID 17396150]; PARP1 [PMID 17396150]